Macrophage VLDL Receptor Promotes PAFAH Secretion in Mother’s Milk and Suppresses Systemic Inflammation in Nursing Neonates
Macrophage VLDL Receptor Promotes PAFAH Secretion in Mother’s Milk and Suppresses Systemic Inflammation in Nursing Neonates. Yang Du, et al. Nat Commun. 2012;3:1008-1008. PMC3520613, F5

According to our working model, activation of macrophage VLDLR by ligands such as Reln triggers Dab2-mediated signaling transduction to promote Pla2g7 expression.

Candidate Homo sapiens genes, from OCR of the figure and alias matching: VLDLR, DAB2, PLA2G7
